Endoplasmic reticulum stress on antigen–MHC‐I complex and natural killer cells
Endoplasmic Reticulum Stress in Cancer. Ruixin Zhou, et al. MedComm (2020). 2025 Jul;6(7). PMC12179417, F4

Effects of endoplasmic reticulum stress on antigen–MHC‐I complex and natural killer cells. (A) Tumor cells generate several tumor antigens by the proteolytic degradation of proteins. Tumor antigens translocate into the endoplasmic reticulum (ER) through antigen processing‐associated transporters (TAP) and connect with major histocompatibility complex (MHC) class I molecules. During ER stress, protein kinase R‐like endoplasmic reticulum kinase (PERK) triggers the downstream eIF2α–ATF4–CHOP signaling cascade and diminishes the expression of MHC‐I on the cell surface. The phosphorylation of eIF2α results in a reduction in protein translation, thereby impacting the quantity of antigenic peptides. As a result, there is a decreased amount of antigenic peptides binding to MHC‐I in the endoplasmic reticulum, affecting their location within the ER. Both inositol‐requiring enzyme 1 alpha (IRE1α) and activating transcription factor 6 (ATF6) can enhance the expression of X‐box binding protein 1 (XBP1), consequently elevating miR‐346 expression levels. The direct targeting of TAP by miR‐346 leads to a reduction in its expression, thereby diminishing the transfer of antigenic peptides to the endoplasmic reticulum and their binding to MHC‐I. (B) The IRE1α–XBP1 pathway dampens the expression of MICA and E2F1, which serves as a regulator of MICA promoters. Moreover, the loss of E2F1 binding site in MICA resulted in the loss of sensitivity to ER stress. In contrast, the PERK–ATF4–CHOP signaling pathway elevates MICA levels

Automatic matches of the figure's words to Homo sapiens gene names (unchecked): MIR346, ATF4, XBP1, E2F1, MICA
